TRAF4 (TNF receptor associated factor 4)
Homo sapiens, PhosphoSitePlus regulatory sites

Protein type: Adaptor/scaffold; DNA-binding; UBIQUITIN LIGASE; Ubiquitin conjugating system; Ubiquitin ligase
UniProt: Q9BUZ4

Modified sites with a known effect (1):
- S426 phosphorylation: KPGTWRGsLDESSLG | function: protein stabilization | process: signaling pathway regulation | note: negative regulator of an innate immune signaling pathway | PMID 22547678
